One subsystem of iEcDH1_1363, a genome-scale metabolic model of Escherichia coli DH1: 1 reaction and 4 genes.
The model file names no subsystems; reactions are grouped by the subsystem or pathway that their identifiers have in BiGG, VMH, KEGG or MetaCyc, so a group may be only a fragment of its pathway.

reaction | equation | compartment | EC | gene rule | PMID
Hydrogen peroxide reductase (thioredoxin) | Hydrogen peroxide + Reduced thioredoxin -> 2 H2O + Oxidized thioredoxin | cytosol | 1.11.1.15, 1.11.1.16 | (EcDH1_1189 and EcDH1_4196) or (EcDH1_1189 and EcDH1_1086) or EcDH1_1932 | -

Genes: EcDH1_1189, EcDH1_4196, EcDH1_1086, EcDH1_1932

Subsystem: Cofactor and Prosthetic Group Metabolism